Organism: Homo sapiens
Source: Almen2009, functional category of intercellular communication
Parent category: ligand

Members (5):
1. DLK1, DLK2, DLL1, DLL3, DLL4

Category: delta like